(1'S,5'R)-5'-Hydroxyaverantin
KEGG compound C20501
Also called: (1'S,5'R)-Hydroxyaverantin

Properties
- Formula: C20H20O8
- Exact mass: 388.1158
- Mol weight: 388.37

Reactions
- (1'S,5'R)-5'-Hydroxyaverantin + NAD+ <=> 5'-Oxoaverantin + NADH + H+ (R10311, EC 1.1.1.352)
- (1'S)-Averantin + [Reduced NADPH---hemoprotein reductase] + Oxygen <=> (1'S,5'R)-5'-Hydroxyaverantin + [Oxidized NADPH---hemoprotein reductase] + H2O (R10318, EC 1.14.14.116, 1.14.13.174)

Pathways
- Aflatoxin biosynthesis (map00254)
- Biosynthesis of secondary metabolites (map01110)

Modules
- Aflatoxin biosynthesis, malonyl-CoA => aflatoxin B1 (M00937)

Cross-references
- PubChem: 172232250
